Reaction: UDP (MNXM1102128) + H(+) (MNXM1) + kanamycin A (MNXM5195) = UDP-alpha-D-kanosamine (MNXM5979) + 2'-deamino-2'-hydroxyneamine (MNXM97096)
Mass and charge balanced.
Compounds:
- UDP (MNXM1102128; chebi:58223), C9H11N2O12P2, charge -3, SMILES O=C1C=CN([C@@H]2O[C@H](COP(=O)([O-])OP(=O)([O-])[O-])[C@@H](O)[C@H]2O)C(=O)N1
- H(+) (MNXM1; mnx:PROTON), H, charge 1, SMILES [H+]
- kanamycin A (MNXM5195; chebi:58214), C18H40N4O11, charge 4, SMILES [NH3+]C[C@H]1O[C@H](O[C@H]2[C@H](O)[C@@H](O[C@H]3O[C@H](CO)[C@@H](O)[C@H]([NH3+])[C@H]3O)[C@H]([NH3+])C[C@@H]2[NH3+])[C@H](O)[C@@H](O)[C@@H]1O
- UDP-alpha-D-kanosamine (MNXM5979; chebi:71964), C15H24N3O16P2, charge -1, SMILES [NH3+][C@@H]1[C@@H](O)[C@@H](OP(=O)([O-])OP(=O)([O-])OC[C@H]2O[C@@H](N3C=CC(=O)NC3=O)[C@H](O)[C@@H]2O)O[C@H](CO)[C@H]1O
- 2'-deamino-2'-hydroxyneamine (MNXM97096; chebi:67213), C12H28N3O7, charge 3, SMILES [NH3+]C[C@H]1O[C@H](O[C@H]2[C@H](O)[C@@H](O)[C@H]([NH3+])C[C@@H]2[NH3+])[C@H](O)[C@@H](O)[C@@H]1O

The same reaction in each source database:
- KEGG: UDP-kanosamine + 2'-Deamino-2'-hydroxyneamine <=> UDP + Kanamycin A
- MetaCyc: 2'-deamino-2'-hydroxyneamine + UDP-alpha-D-kanosamine => kanamycin A + UDP + H+
- Rhea: 2'-deamino-2'-hydroxyneamine + UDP-alpha-D-kanosamine = kanamycin A + UDP + H(+)
- ModelSEED: UDP-kanosamine + 2'-deamino-2'-hydroxyneamine = UDP + Kanamycin A

Names: UDP-alpha-D-kanosamine:2'-deamino-2'-hydroxyneamine 1-alpha-D-kanosaminyltransferase; 2'-deamino-2'-hydroxyneamine kanosaminyltransferase; RXN-13125.c; 2'-deamino-2'-hydroxyneamine 1-alpha-D-kanosaminyltransferase
EC numbers: 2.4.1.-; 2.4.1.301 (2'-deamino-2'-hydroxyneamine 1-alpha-D-kanosaminyltransferase)
Source identifiers: KEGG R10424, MetaCyc RXN-13125, Rhea 35795, ModelSEED rxn23404
MetaNetX MNXR113766
